Pathway figure: Neural and humoral activation of the brain by the periphery
Paper: Immune–neural connections: how the immune system’s response to infectious agents influences behavior. Robert H. McCusker, et al. J Exp Biol. 2013 Jan 1;216(1):84-98. PMC3515033, Fig. 4
Possible Homo sapiens genes, matched automatically to the figure's text: CP, NTS, SON

Caption: Neural and humoral activation of the brain by the periphery. Peripheral infections alter behavior by communicating with the brain via neural and humoral pathways. The neural pathway occurs via afferent nerves. As an example, the vagal nerve has a proven role in mediating infection-induced behavior. The afferent vagus projects to the nucleus tractus solitaries (NTS) → parabrachial nucleus (PB) → ventrolateral medulla (VLM) before proceeding to the paraventricular nucleus of the hypothalamus (PVN), supraoptic nucleus of the hypothalamus (SON), central amygdala (CEA) and bed nucleus of the stria terminalis (BNST). The CEA and BNST, which are part of the extended amygdala, then project to the periaqueductal gray (PAG). By these pathways, activation of the vagus by abdominal or visceral infections influences activity of several brain regions implicated in motivation and mood. The humoral pathway involves delivery of PAMPs or cytokines from the peripheral site of infection directly to the brain. Active transport into the brain across the blood–brain barrier (BBB), volume diffusion into the brain or direct contact with brain parenchymal cells at the choroid plexus (CP) and circumventricular organs [median eminence (ME), organum vasculosum of the laminae terminalis (OVLT, i.e. supraoptic crest), area postrema (AP) and suprafornical organ (SFO)] that lie outside the BBB all transpose the peripheral signal into a central neuroinflammatory response that mirrors the response at the periphery ().
